Cytosol;Golgi apparatus;Vesicles
Organism: Homo sapiens
Source: HPA subcellular, additional location

Members (2):
MGAT4B, RAD23A